A biochemical reaction

## Equation
Sulfoquinovosyldiacylglycerol + H2O <=> 6-Sulfo-alpha-D-quinovose + 1,2-Diacyl-sn-glycerol

## Compounds
- H2O (C00001, H2O)
- 1,2-Diacyl-sn-glycerol (C00641, C5H6O5R2)
- Sulfoquinovosyldiacylglycerol (C13508, C11H16O12SR2)
- 6-Sulfo-alpha-D-quinovose (C22077, C6H12O8S)

## Substrate-product pairs
- 1,2-Diacyl-sn-glycerol / Sulfoquinovosyldiacylglycerol (RC00059)
- Sulfoquinovosyldiacylglycerol / 6-Sulfo-alpha-D-quinovose (RC00451)

Name of this reaction: 6-sulfo-alpha-D-quinovosyl diacylglycerol 6-sulfo-D-quinovohydrolase (configuration-retaining)
KEGG reaction R11543

## Enzymes
- sulfoquinovosidase (EC 3.2.1.199)

## Orthologs
- sulfoquinovosidase (yihQ, K15922): E. coli yihQ

## Cross-references
- RHEA: 49455
